Organism: Homo sapiens
Modification: phosphorylation

Substrates and sites (the sources may list a subunit or partner of the modifying enzyme):
1. TTLL4: Ser912 [PhosphoSite]

Enzyme: NEK5
Protein name: Serine/threonine-protein kinase Nek5